# Pradigastat sodium (USAN)
KEGG drug D10657

Properties
  Formula: C25H23F3N3O2. Na
  Exact mass: 477.1640
  Mol weight: 477.45

Efficacy
  Antidyslipidemia (hypertriglyceridemic), Diacylglycerol acyltransferase 1 inhibitor

Targets
  DGAT1

Pathways of the targets
  Glycerolipid metabolism (hsa00561)
  Retinol metabolism (hsa00830)
  Fat digestion and absorption (hsa04975)

Classification
  Target-based classification of drugs > Enzymes > Transferases (EC2) > Acyltransferases > DGAT1

Comment
  Lowering of triglycerides in patients with chylomicronemia
  Chemical structure group: DG01846

Cross-references
  CAS: 956136-98-4
  PubChem: 254741618
